Pathway figure: WNT is secreted via the SAR1B pathway and participates in the Wnt/Beta-catenin signaling pathway
Paper: Advances in the basic function of the small GTPase SAR1B and its regulatory role in the biological behavior of tumor cells (Review). Qingchun Yang, et al. Mol Clin Oncol. 2026 Jan;24(1). PMC12598545, F4

Caption: WNT is secreted via the SAR1B pathway and participates in the Wnt/β-catenin signaling pathway. SAR1B, secretion associated Ras related GTPase 1B; ERES, ER exit sites
